Perforin-1 (gene PRF1, UniProt P14222, HMDBP02300, locus 10q22); also called Cytolysin, Lymphocyte pore-forming protein, P1, PFP

Organism: Homo sapiens
Location: Cell membrane; Secreted; Multi-pass membrane protein; Cytoplasmic granule lumen
General function: Involved in protein binding
Specific function: In the presence of calcium, binds to target cell membranes. Inserts into target cell membranes and forms pores, and so contributes to cytolysis and apoptosis of target cells
Domains: C2 (PF00168), MACPF (PF01823)

Associated metabolites
Calcium

References
PMID 19159218, PMID 14702039, PMID 15489334, PMID 15164054, PMID 16959974, PMID 3419519, PMID 2592021, PMID 2480391, PMID 8676885, PMID 2395434, PMID 10583959, PMID 11179007